Relations of Homo sapiens ZNF474 in Comparative Toxicogenomics Database, through Pathway Commons

ZNF474 is affected by 4,4'-sulfonyldiphenol [PMID 30616060]; N(alpha)-methyl-L-tryptophan [PMID 31054353]; benzo[a]pyrene [PMID 27901495, 32234424]; butanal [PMID 26079696]; cisplatin [PMID 27392435].